4-(4,6-diphenyl-1,3-dioxan-2-yl)-N,N-dimethylaniline
Rattus norvegicus, Comparative Toxicogenomics Database, MeSH C000592353

4-(4,6-diphenyl-1,3-dioxan-2-yl)-N,N-dimethylaniline results in increased expression of mRNA:
- Cyp2b1, Cyp2b2 (PMID 23231652)

4-(4,6-diphenyl-1,3-dioxan-2-yl)-N,N-dimethylaniline results in decreased expression of mRNA:
- G6pc1, Pck1 (PMID 23231652)

4-(4,6-diphenyl-1,3-dioxan-2-yl)-N,N-dimethylaniline results in decreased expression of protein:
- G6pc1, Pck1 (PMID 23231652)

Interactions in context:
- 4-(4,6-diphenyl-1,3-dioxan-2-yl)-N,N-dimethylaniline promotes the reaction [NR1I3 protein binds to CYP2B2 promoter] (PMID 23231652)
- 4-(4,6-diphenyl-1,3-dioxan-2-yl)-N,N-dimethylaniline inhibits the reaction [FOXO1 protein binds to G6PC1 promoter] (PMID 23231652)
- 4-(4,6-diphenyl-1,3-dioxan-2-yl)-N,N-dimethylaniline inhibits the reaction [FOXO1 protein binds to PCK1 promoter] (PMID 23231652)
- 4-(4,6-diphenyl-1,3-dioxan-2-yl)-N,N-dimethylaniline inhibits the reaction [HNF4A protein binds to G6PC1 promoter] (PMID 23231652)
- 4-(4,6-diphenyl-1,3-dioxan-2-yl)-N,N-dimethylaniline promotes the reaction [NR1I3 protein binds to G6PC1 promoter] (PMID 23231652)
- 4-(4,6-diphenyl-1,3-dioxan-2-yl)-N,N-dimethylaniline inhibits the reaction [HNF4A protein binds to PCK1 promoter] (PMID 23231652)
- 4-(4,6-diphenyl-1,3-dioxan-2-yl)-N,N-dimethylaniline promotes the reaction [NR1I3 protein binds to PCK1 promoter] (PMID 23231652)

Effects on cell and tissue processes:
- 4-(4,6-diphenyl-1,3-dioxan-2-yl)-N,N-dimethylaniline inhibits the reaction [Dietary Fats results in decreased glucose homeostasis], in Blood (PMID 23231652)
- 4-(4,6-diphenyl-1,3-dioxan-2-yl)-N,N-dimethylaniline inhibits the reaction [Dietary Fats results in decreased response to insulin], in Blood (PMID 23231652)
